PDLIM1
Organism: Homo sapiens
Identifier: O00151
Protein name: PDZ and LIM domain protein 1

Regulation collected from pathway and interaction resources:
- STK35 (Serine/threonine-protein kinase 35) acts on PDLIM1 [HPRD, Lit-BM-17, PhosphoPoint; PMID 11973348]
- AR (Androgen receptor) regulates transcription of PDLIM1 [HTRIdb; PMID 20610535]
- FOXP3 (Forkhead box protein P3) regulates transcription of PDLIM1 [HTRIdb; PMID 20554955]
- Binding partners, no direction known: ACTN1 [HINT, HPRD, Lit-BM-17, SPIKE; PMID 10753915, 11110697, 33961781, 11973348, 26186194, 16713569]; ACTN2 [BioGRID, HINT, HPRD, Lit-BM-17, SPIKE; PMID 10861853, 33961781, 26186194, 16713569]; ACTN4 [HINT, HPRD, IntAct, SPIKE; PMID 10753915, 33961781, 35271311, 16189514, 29892012, 16713569]; AGK [HPRD, SPIKE; PMID 16169070]; GFAP [HPRD, IntAct, SPIKE; PMID 16189514, 29892012, 31515488]; PGS1 [HPRD, SPIKE; PMID 16169070, 17145710]; VIM [HPRD, SPIKE; PMID 16189514]

Intercellular roles and location: intracellular
NetPath pathways: Epidermal growth factor receptor (EGFR)